Enzyme: meprin A
EC 3.4.24.18
Class: Hydrolases > Acting on peptide bonds (peptidases) > Metalloendopeptidases
Also called: endopeptidase-2; meprin-a; meprin; N-benzoyl-L-tyrosyl-p-aminobenzoic acid hydrolase; PABA-peptide hydrolase; PPH

Reaction
- Hydrolysis of protein and peptide substrates preferentially on carboxyl side of hydrophobic residues

Comment
- A membrane-bound metalloendopeptidase of rat and mouse kidney and intestinal brush borders, and salivary ducts. Differences from neprilysin (EC 3.4.24.11) (astacin family). Formerly included in EC 3.4.24.11

Orthologs
- meprin A (MEP1A, K01395): human MEP1A

History
- EC 3.4.24.18 created 1992

References
- Beynon RJ et al. Purification and characterization of a metallo-endoproteinase from mouse kidney. Biochem J 199:591-8 (1981) PMID:7041888
- Butler PE et al. Characterization of meprin, a membrane-bound metalloendopeptidase from mouse kidney. Biochem J 241:229-35 (1987) PMID:3105525
- Stephenson SL and Kenny AJ. The metabolism of neuropeptides. Hydrolysis of peptides by the phosphoramidon-insensitive rat kidney enzyme 'endopeptidase-2' and by rat microvillar membranes. Biochem J 255:45-51 (1988) PMID:2461706
- Sterchi EE et al. N-benzoyl-L-tyrosyl-p-aminobenzoic acid hydrolase: a metalloendopeptidase of the human intestinal microvillus membrane which degrades biologically active peptides. Arch Biochem Biophys 265:105-18 (1988) PMID:3261961
- Barnes K et al. Proteins of the kidney microvillar membrane. Structural and immunochemical properties of rat endopeptidase-2 and its immunohistochemical localization in tissues of rat and mouse. Biochem J 264:335-46 (1989) PMID:2690825
